MNXR173395: R04592

Reaction: (25S)-3alpha,7alpha,12alpha-trihydroxy-5beta-cholestan-26-oyl-CoA (MNXM1103883) + FAD (MNXM1364149) = FADH2 (MNXM1105762) + 2 H(+) (MNXM1) + (24E)-3alpha,7alpha,12alpha-trihydroxy-5beta-cholest-24-en-26-oyl-CoA (MNXM2747)
Mass and charge balanced.
Compounds:
- (25S)-3alpha,7alpha,12alpha-trihydroxy-5beta-cholestan-26-oyl-CoA (MNXM1103883; chebi:77251), C48H76N7O20P3S, charge -4, SMILES C[C@H](CCC[C@H](C)C(=O)SCCNC(=O)CCNC(=O)[C@H](O)C(C)(C)COP(=O)([O-])OP(=O)([O-])OC[C@H]1O[C@@H](N2C=NC3=C2N=CN=C3N)[C@H](O)[C@@H]1OP(=O)([O-])[O-])[C@H]1CC[C@H]2[C@@H]3[C@H](O)C[C@@H]4C[C@H](O)CC[C@]4(C)[C@H]3C[C@H](O)[C@]12C
- FAD (MNXM1364149; chebi:57692), C27H33N9O15P2, charge 0, SMILES CC1=CC2=C(C=C1C)N(C[C@H](O)[C@H](O)[C@H](O)COP(=O)(O)OP(=O)(O)OC[C@H]1O[C@@H](N3C=NC4=C3N=CN=C4N)[C@H](O)[C@@H]1O)C1=NC(=O)NC(=O)C1=N2
- FADH2 (MNXM1105762; chebi:58307), C27H33N9O15P2, charge -2, SMILES CC1=CC2=C(C=C1C)N(C[C@H](O)[C@H](O)[C@H](O)COP(=O)([O-])OP(=O)([O-])OC[C@H]1O[C@@H](N3C=NC4=C3N=CN=C4N)[C@H](O)[C@@H]1O)C1=C(N2)C(=O)NC(=O)N1
- H(+) (MNXM1; mnx:PROTON), H, charge 1, SMILES [H+]
- (24E)-3alpha,7alpha,12alpha-trihydroxy-5beta-cholest-24-en-26-oyl-CoA (MNXM2747; chebi:59879), C48H74N7O20P3S, charge -4, SMILES C/C(=C\CC[C@@H](C)[C@H]1CC[C@H]2[C@@H]3[C@H](O)C[C@@H]4C[C@H](O)CC[C@]4(C)[C@H]3C[C@H](O)[C@]12C)C(=O)SCCNC(=O)CCNC(=O)[C@H](O)C(C)(C)COP(=O)([O-])OP(=O)([O-])OC[C@H]1O[C@@H](N2C=NC3=C2N=CN=C3N)[C@H](O)[C@@H]1OP(=O)([O-])[O-]
EC numbers: 1.3.99.-

The same reaction in each source database:
- ModelSEED rxn15480 (R04592): FAD + (25S)-3alpha,7alpha,12alpha-Trihydroxy-5beta-cholestan-26-oyl-CoA = FADH2 + 3alpha,7alpha,12alpha-Trihydroxy-5beta-cholest-24-enoyl-CoA
